Reduced, Brood care leads to impaired, Larval development
Key event relationship 566, AOP-Wiki
Upstream event: Reduced, Brood care
Downstream event: impaired, Larval development

Part of:
- Nicotinic acetylcholine receptor activation contributes to abnormal role change within the worker bee caste leading to colony death failure 1 (AOP 78)
- Abnormal role change in worker caste contributes to reduced brood care and leads to colony loss/failure (AOP 82)
- Nicotinic acetylcholine receptor activation contributes to abnormal roll change within the worker bee caste leading to colony loss/failure 2 (AOP 90)